Kinetic measurements of one enzymatic reaction
Fragaria ananassa: (3S,6E)-nerolidol synthase (EC 4.2.3.48), P0CV94. Source: Gain and loss of fruit flavor compounds produced by wild and cultivated strawberry species (PMID 15522848).
  - forward direction; rate law Michaelis-Menten; recombinant; pH 7, 30 °C; concentration(trans,trans-Farnesyl diphosphate) 2e-06 to 0.0001 M, Vmax 8.333e-07 mol s^-1 g^-1, Km(trans,trans-Farnesyl diphosphate) 8.1e-06 M
Zea mays: (3S,6E)-nerolidol synthase (EC 4.2.3.48), TPS2 (Q29VN2). Source: Characterization of Biosynthetic Pathways for the Production of the Volatile Homoterpenes DMNT and TMTT in Zea mays (PMID 27662898).
  - forward direction

Reaction: H2O + trans,trans-Farnesyl diphosphate <-> Diphosphate + Nerolidol (SABIO-RK)